Delta(6)-protoilludene synthase (gene PRO1, UniProt A0A284RNH4, HMDBP12726); also called Melleolides biosynthesis cluster protein PRO1

Organism: Armillaria ostoyae
EC: 4.2.3.135
Specific function: Delta(6)-protoilludene synthase, part of the gene cluster that mediates the biosynthesis of melleolides, a range of antifungal and phytotoxic polyketide derivatives composed of an orsellinic acid (OA) moiety esterified to various sesquiterpene alcohols (By similarity). The first step in melleolides biosynthesis is performed by the delta(6)-protoilludene synthase PRO1 which catalyzes the cyclization of farnesyl diphosphate to protoilludene (By similarity). The orsellinic acid synthase armB produces OA by condensing acetyl-CoA with 3 malonyl-CoA units in a three-round chain elongation reaction folowed by a C2-C7 ring closure (By similarity). ArmB further catalyzes the trans-esterification of OA to the various sesquiterpene alcohols resulting from the hydroxylation of protoilludene (By similarity). The melleolides cluster also includes 5 cytochrome P450 monooxygenases, 4 NAD(+)-dependent oxidoreductases, one flavin-dependent oxidoreductase, and one O-methyltransferase (By similarity). The cytochrome P450 monooxygenases may be involved in protoilludene hydroxylation to elaborate melleolides with multiple alcohol groups, such as melleolide D, which carries alcohol functionalities at C-4, C-5, C-10, and C-13 (By similarity). The role of the NAD(+)-dependent enzymes remains unknown (By similarity). Numerous melleolides, including arnamial, show 5'-O-methylation of the aromatic moiety which may be catalyzed by the methyltransferase encoded in the cluster (By similarity). The flavin-dependent oxidoreductase might represent the dehydrogenase yielding the aldehyde in position 1 of arnamial and other melleolides (By similarity). Finally, several halogenases, localized outside of the cluster, are able to catalyze the transfer of a single chlorine atom to the melleolide backbone, resulting in a 6'-chloromelleolide product (By similarity).

Associated metabolites
Chlorine atom

Gene Ontology
Biological process: pathogenesis
Molecular function: metal ion binding; lyase activity

References
PMID 29085064, PMID 21376582, PMID 23864890, PMID 26952552, PMID 27592257, PMID 29614282, PMID 31488037